5-methoxycarbonylmethyl-2-thiouridine-tRNA biosynthesis in Arabidopsis thaliana (Mouse-ear cress)

Class: tRNA modification

Member: Cytoplasmic tRNA 2-thiolation protein 2, gene CTU2 (At4g35910), UniProt O65628
  Location: Cytoplasm
  Function: Plays a central role in 2-thiolation of mcm(5)S(2)U at tRNA wobble positions of tRNA(Lys), tRNA(Glu) and tRNA(Gln). May act by forming a heterodimer with NCS6/CTU1 that ligates sulfur from thiocarboxylated URM1 onto the uridine of tRNAs at wobble position.
  Evidence for the pathway: by sequence model
Member: Elongator complex protein 1, gene ELP1 (At5g13680), UniProt Q9FNA4
  Location: Cytoplasm. Nucleus
  Function: Component of the elongator complex which is required for multiple tRNA modifications, including mcm5U (5-methoxycarbonylmethyl uridine), mcm5s2U (5-methoxycarbonylmethyl-2-thiouridine), and ncm5U (5-carbamoylmethyl uridine) (By similarity). The elongator complex catalyzes the formation of carboxymethyluridine in the wobble base at position 34 in tRNAs (By similarity). Promotes organ development by modulating cell division rate. Required for auxin distribution or signaling. Prevents abscisic acid (ABA) signaling leading to stomatal closure and seedling growth inhibition. Involved in oxidative stress signaling. Prevents anthocyanin accumulation.
  Evidence for the pathway: by similarity
Member: Elongator complex protein 2, gene ELP2 (At1g49540), UniProt F4I1S7
  Location: Cytoplasm. Nucleus
  Function: Component of the elongator complex which is required for multiple tRNA modifications, including mcm5U (5-methoxycarbonylmethyl uridine), mcm5s2U (5-methoxycarbonylmethyl-2-thiouridine), and ncm5U (5-carbamoylmethyl uridine) (By similarity). The elongator complex catalyzes formation of carboxymethyluridine in the wobble base at position 34 in tRNAs (By similarity). Promotes organ development by modulating cell division rate. Prevents abscisic acid (ABA) signaling leading to stomatal closure and seedling growth inhibition. Involved in oxidative stress signaling. Prevents anthocyanin accumulation. Accelerator of defense gene induction required for rapid defense gene induction, and for the establishment of both basal and effector-triggered immunity (ETI), in a NPR1-independent manner, but is not required for systemic acquired resistance (SAR) establishment (PubMed:19500300, PubMed:20807211).
  Evidence for the pathway: by similarity
Member: Elongator complex protein 4, gene ELP4 (At3g11220), UniProt Q9C778
  Location: Cytoplasm. Nucleus
  Function: Component of the elongator complex which is required for multiple tRNA modifications, including mcm5U (5-methoxycarbonylmethyl uridine), mcm5s2U (5-methoxycarbonylmethyl-2-thiouridine), and ncm5U (5-carbamoylmethyl uridine) (By similarity). The elongator complex catalyzes the formation of carboxymethyluridine in the wobble base at position 34 in tRNAs (By similarity). Promotes organ development by modulating cell division rate. May regulate mechanisms producing carbon assimilates or importing sucrose. Involved in the repression of the abscisic acid (ABA) signaling pathway during seed germination and seedling growth. Required for auxin distribution or signaling. Involved in oxidative stress signaling. Prevents anthocyanin accumulation.
  Evidence for the pathway: by similarity
Member: Elongator complex protein 5, gene ELP5 (At2g18410), UniProt F4IQJ2
  Location: Nucleus. Cytoplasm
  Function: Component of the elongator complex which is required for multiple tRNA modifications, including mcm5U (5-methoxycarbonylmethyl uridine), mcm5s2U (5-methoxycarbonylmethyl-2-thiouridine), and ncm5U (5-carbamoylmethyl uridine) (By similarity). The elongator complex catalyzes the formation of carboxymethyluridine in the wobble base at position 34 in tRNAs (By similarity).
  Evidence for the pathway: by similarity
Member: Elongator complex protein 6, gene ELP6 (At4g10090), UniProt Q8L9Y2
  Location: Cytoplasm. Nucleus
  Function: Component of the elongator complex which is required for multiple tRNA modifications, including mcm5U (5-methoxycarbonylmethyl uridine), mcm5s2U (5-methoxycarbonylmethyl-2-thiouridine), and ncm5U (5-carbamoylmethyl uridine) (By similarity). The elongator complex catalyzes formation of carboxymethyluridine in the wobble base at position 34 in tRNAs (By similarity). Promotes organ development by modulating cell division rate. Involved in oxidative stress signaling. Prevents anthocyanins accumulation (PubMed:19500300).
  Evidence for the pathway: by similarity
Member: Elongator complex protein 3, gene HAG3 (At5g50320), UniProt Q93ZR1, EC 2.3.1.311
  uridine(34) in tRNA + acetyl-CoA + S-adenosyl-L-methionine + H2O => 5-(carboxymethyl)uridine(34) in tRNA + 5'-deoxyadenosine + L-methionine + CoA + 2 H(+) [RHEA:61020]
  Cofactors: [4Fe-4S] cluster
  Location: Nucleus. Cytoplasm
  Function: Catalytic tRNA acetyltransferase subunit of the elongator complex which is required for multiple tRNA modifications, including mcm5U (5-methoxycarbonylmethyl uridine), mcm5s2U (5-methoxycarbonylmethyl-2-thiouridine), and ncm5U (5-carbamoylmethyl uridine) (PubMed:20398216). In the elongator complex, acts as a tRNA uridine(34) acetyltransferase by mediating formation of carboxymethyluridine in the wobble base at position 34 in tRNAs (By similarity). Promotes organ development by modulating cell division rate (PubMed:20080602). Required for auxin distribution or signaling (PubMed:20080602). Required for meristem cell cycle activation at the time of germination (PubMed:23969312). Mediates the establishment of leaf polarity independently of AS2 and the ta-siRNA-related pathway (PubMed:21700721). Indirectly involved in negatively regulating the expression of genes that participate in UV-B responses, such as DNA repair enzymes and enzymes that participate in sunscreen pigment biosynthesis (PubMed:25907565).
  Evidence for the pathway: by similarity
Member: Adenylyltransferase and sulfurtransferase MOCS3, gene MOCS3 (At5g55130), UniProt Q9ZNW0, EC 2.7.7.80, 2.8.1.11
  [molybdopterin-synthase sulfur-carrier protein]-C-terminal Gly-Gly + ATP + H(+) = [molybdopterin-synthase sulfur-carrier protein]-C-terminal Gly-Gly-AMP + diphosphate [RHEA:43616]
  [molybdopterin-synthase sulfur-carrier protein]-C-terminal Gly-Gly-AMP + S-sulfanyl-L-cysteinyl-[cysteine desulfurase] + AH2 = [molybdopterin-synthase sulfur-carrier protein]-C-terminal-Gly-aminoethanethioate + L-cysteinyl-[cysteine desulfurase] + A + AMP + 2 H(+) [RHEA:48612]
  Cofactors: Zn(2+)
  Location: Cytoplasm
  Function: Plays a central role in 2-thiolation of mcm(5)S(2)U at tRNA wobble positions of cytosolic tRNA(Lys), tRNA(Glu) and tRNA(Gln). Also essential during biosynthesis of the molybdenum cofactor. Acts by mediating the C-terminal thiocarboxylation of sulfur carriers URM1 and MOCS2A. Its N-terminus first activates URM1 and MOCS2A as acyl-adenylates (-COAMP), then the persulfide sulfur on the catalytic cysteine is transferred to URM1 and MOCS2A to form thiocarboxylation (-COSH) of their C-terminus. The reaction probably involves hydrogen sulfide that is generated from the persulfide intermediate and that acts as a nucleophile towards URM1 and MOCS2A. Subsequently, a transient disulfide bond is formed. Does not use thiosulfate as sulfur donor; NFS1 probably acting as a sulfur donor for thiocarboxylation reactions.
  Evidence for the pathway: by sequence model
Member: Cytoplasmic tRNA 2-thiolation protein 1, gene NCS6 (At2g44270), UniProt O64862, EC 2.7.7.-
  Location: Cytoplasm
  Function: Plays a central role in 2-thiolation of mcm(5)S(2)U at tRNA wobble positions of tRNA(Lys), tRNA(Glu) and tRNA(Gln). Directly binds tRNAs and probably acts by catalyzing adenylation of tRNAs, an intermediate required for 2-thiolation. It is unclear whether it acts as a sulfurtransferase that transfers sulfur from thiocarboxylated URM1 onto the uridine of tRNAs at wobble position.
  Evidence for the pathway: by sequence model
Member: Ubiquitin-related modifier 1 homolog 1, gene URM1-1 (At2g45695), UniProt A0MDQ1
  Location: Cytoplasm
  Function: Acts as a sulfur carrier required for 2-thiolation of mcm(5)S(2)U at tRNA wobble positions of cytosolic tRNA(Lys), tRNA(Glu) and tRNA(Gln). Serves as sulfur donor in tRNA 2-thiolation reaction by being thiocarboxylated (-COSH) at its C-terminus by MOCS3. The sulfur is then transferred to tRNA to form 2-thiolation of mcm(5)S(2)U. Also acts as a ubiquitin-like protein (UBL) that is covalently conjugated via an isopeptide bond to lysine residues of target proteins. The thiocarboxylated form serves as substrate for conjugation and oxidative stress specifically induces the formation of UBL-protein conjugates.
  Evidence for the pathway: by sequence model
Member: Ubiquitin-related modifier 1 homolog 2, gene URM1-2 (At3g61113), UniProt B3H7G2
  Location: Cytoplasm
  Function: Acts as a sulfur carrier required for 2-thiolation of mcm(5)S(2)U at tRNA wobble positions of cytosolic tRNA(Lys), tRNA(Glu) and tRNA(Gln). Serves as sulfur donor in tRNA 2-thiolation reaction by being thiocarboxylated (-COSH) at its C-terminus by MOCS3. The sulfur is then transferred to tRNA to form 2-thiolation of mcm(5)S(2)U. Also acts as a ubiquitin-like protein (UBL) that is covalently conjugated via an isopeptide bond to lysine residues of target proteins. The thiocarboxylated form serves as substrate for conjugation and oxidative stress specifically induces the formation of UBL-protein conjugates.
  Evidence for the pathway: by sequence model
